MNXR176803: RXN-4301.c

Reaction: a maltodextrin = a glycogen
Not balanced or not checked.
Compounds:
- a maltodextrin (MNXM727738; metacycM:Maltodextrins), C18H31O16*, charge 0, SMILES [*]O[C@H]1[C@H](O)[C@@H](O)[C@@H](O[C@H]2[C@H](O)[C@@H](O)[C@@H](O[C@H]3[C@H](O)[C@@H](O)C(O)O[C@@H]3CO)O[C@@H]2CO)O[C@@H]1CO
- a glycogen (MNXM738128; metacycM:Glycogens), C204H340O171*2, charge 0, SMILES [*]O[C@H]1O[C@H](CO)[C@@H](O[C@H]2O[C@H](CO[C@H]3O[C@H](CO)[C@@H](O[C@H]4O[C@H](CO)[C@@H](O[C@H]5O[C@H](CO)[C@@H](O[C@H]6O[C@H](CO)[C@@H](O[C@H]7O[C@H](CO)[C@@H](O[C@H]8O[C@H](CO)[C@@H](O[C@H]9O[C@H](CO)[C@@H](O[C@H]%10O[C@H](CO)[C@@H](O)[C@H](O)[C@H]%10O)[C@H](O)[C@H]9O)[C@H](O)[C@H]8O)[C@H](O)[C@H]7O)[C@H](O)[C@H]6O)[C@H](O)[C@H]5O)[C@H](O)[C@H]4O)[C@H](O)[C@H]3O)[C@@H](O[C@H]3O[C@H](CO)[C@@H](O[C@H]4O[C@H](CO)[C@@H](O[C@H]5O[C@H](CO)[C@@H](O[C@H]6O[C@H](CO)[C@@H](O[C@H]7O[C@H](CO)[C@@H](O[C@H]8O[C@H](CO)[C@@H](O[C@H]9O[C@H](CO[C@H]%10O[C@H](CO)[C@@H](O[C@H]%11O[C@H](CO)[C@@H](O[C@H]%12O[C@H](CO)[C@@H](O[C@H]%13O[C@H](CO[C@H]%14O[C@H](CO)[C@@H](O[C@H]%15O[C@H](CO)[C@@H](O[C@H]%16O[C@H](CO)[C@@H](O[C@H]%17O[C@H](CO)[C@@H](O[C@H]%18O[C@H](CO)[C@@H](O[C@H]%19O[C@H](CO)[C@@H](O[C@H]%20O[C@H](CO)[C@@H](O[C@H]%21O[C@H](CO)[C@@H](O)[C@H](O)[C@H]%21O)[C@H](O)[C@H]%20O)[C@H](O)[C@H]%19O)[C@H](O)[C@H]%18O)[C@H](O)[C@H]%17O)[C@H](O)[C@H]%16O)[C@H](O)[C@H]%15O)[C@H](O)[C@H]%14O)[C@@H](O[C@H]%14O[C@H](CO)[C@@H](O[C@H]%15O[C@H](CO)[C@@H](O[C@H]%16O[C@H](CO)[C@@H](O[C@H]%17O[C@H](CO)[C@@H](O)[C@H](O)[C@H]%17O)[C@H](O)[C@H]%16O)[C@H](O)[C@H]%15O)[C@H](O)[C@H]%14O)[C@H](O)[C@H]%13O)[C@H](O)[C@H]%12O)[C@H](O)[C@H]%11O)[C@H](O)[C@H]%10O)[C@@H](O[C@H]%10O[C@H](CO)[C@@H](O[*])[C@H](O)[C@H]%10O)[C@H](O)[C@H]9O)[C@H](O)[C@H]8O)[C@H](O)[C@H]7O)[C@H](O)[C@H]6O)[C@H](O)[C@H]5O)[C@H](O)[C@H]4O)[C@H](O)[C@H]3O)[C@H](O)[C@H]2O)[C@H](O)[C@H]1O
EC numbers: 3.2.1.68 (isoamylase)

The same reaction in each source database:
- ModelSEED rxn23920 (RXN-4301.c): Glycogens = Maltodextrins
